Organism: Homo sapiens

Ligands in cell-cell communication lists:
LIF (Leukemia inhibitory factor): listed by CellChatDB (via LIANA), CellPhoneDB (via LIANA), Cellinker (via LIANA), ICELLNET (via LIANA), LIANA consensus, OmniPath ligrecextra; stimulation; PMID 9143707, 12601009, 12707269, 16051226, 9716487, 30578761
CTF1 (Cardiotrophin-1): listed by CellChatDB (via LIANA), Cellinker (via LIANA), ICELLNET (via LIANA), LIANA consensus, OmniPath ligrecextra; stimulation; PMID 11834704, 9143707, 9030543
OSM (Oncostatin-M): listed by CellChatDB (via LIANA), CellPhoneDB (via LIANA), Cellinker (via LIANA), LIANA consensus, OmniPath ligrecextra; stimulation; PMID 9143707, 26187859, 16051226, 10854424, 1542794, 1536831
CNTF (Ciliary neurotrophic factor): listed by ICELLNET (via LIANA), LIANA consensus

Receptor: IL6ST+LIFR